Transcriptional Changes in Pulmonary Phagocyte Subsets Dictate the Outcome Following Interaction With The Fungal Pathogen Cryptococcus neoformans
Transcriptional Changes in Pulmonary Phagocyte Subsets Dictate the Outcome Following Interaction With The Fungal Pathogen Cryptococcus neoformans . Ashlee N. Hawkins, et al. Front Immunol. 2021;12:722500. PMC8505728, F6

Permissive and non-permissive (antifungal) pulmonary phagocytes exhibit transcriptional differences in immune associated pathways. Using male and female BALB/c mice, phagocyte subsets were purified and incubated with C. neoformans strain H99 at 37°C, 5% CO2 for 2hrs at a ratio of 20:1. Following incubation, cells were collected and stored in TriZol at -20°C until analysis. RNA purification and analysis was conducted by Novogene using SMARTer Stranded V2 library prep and samples were sequenced using the Illumina Platform. Differential expression analysis was compared between each macrophage and DC subset alone and following incubated with C. neoformans strain H99. Significant differences in gene expression were identified and grouped into signaling pathways using KEGG Pathway Analysis. (A, B). Up- and down-regulation of genes associated with male CD11b+ dendritic cells (DCs) within the cell adhesion molecules and antigen processing and presentation signaling pathways, respectively. (C, D). Up- and down-regulation of genes associated with female Ly6c- monocyte-like macrophages within the cell adhesion molecules and antigen processing and presentation signaling pathways, respectively. Blue and red represent genes up-regulated or down-regulated, respectively, in CD11b+ DCs and Ly6c- monocyte-like macrophages interacting with C. neoformans compared to the subset alone. Data were generated from a merged data set (n=2) from 2 independent female and 2 independent male mouse experiments.

Automatic matches of the figure's words to Homo sapiens gene names (unchecked): APC, CD4, ALCAM, PVR, CD22, CD58, CD36, CD2, CD40, CD28, CTLA4, ITGAL, CD6, ICOS, CD226, PTPRO, SPN, TH, PTPRC, ITGB2, POLI, TAL1, POLE, CD38, CD80, CD86, CD96, AGA
